Pathway figure: Nuclear phosphoinositide-mediated stress response pathway
Paper: Nuclear Phosphoinositides: A Signaling Enigma Wrapped in a Compartmental Conundrum. Christy A. Barlow, et al. Trends Cell Biol. ;20(1):25. PMC2818233, F2
Automatic matches of the figure's words to Homo sapiens gene names (unchecked): RBX1, SPOP, DAXX, PDX1

Caption: A nuclear phosphoinositide-mediated stress response pathway. Under resting conditions, PIPKIIβ controls PI5P levels by its synthesis of PI4,5P2. Upon cellular stress, PIPKIIβ activity is attenuated via type 1 PI4,5P2 4-phosphatase and p38 MAPK activity resulting in the accumulation of PI5P. Specifically, in response to cellular stress, such as oxidative stress or UV irradiation, type 1 PI4,5P2 4-phosphatase translocates to the nucleus where it hydrolyzes PI4,5P2 into PI5P. Concurrently, PIPKIIβ is phosphorylated by activated p38 MAPK, inhibiting its lipid kinase activity and resulting in increased nuclear levels of PI5P. The accumulation of PI5P recruits ING2 to chromatin and promotes ING2-dependent p53 acetylation. Acetylation of p53 enhances its activity and stability and therefore increases apoptotic death. PI5P also may modulate an upstream activator of p38 MAPK, resulting in the activation of the Cul3-SPOP ubiquitin ligase complex toward multiple substrates, including PIPKIIβ. Represented are the defined functions of PI5P and PI4,5P2; however, both PI5P and PI4,5P2 may bind as of yet unidentified effectors (green boxes), which could play diverse roles in nuclear signaling. Ub = ubiquitin; A = acetylation
